Advances in understanding of the innate immune response to human norovirus infection using organoid models
Advances in understanding of the innate immune response to human norovirus infection using organoid models. Wadzanai P. Mboko, et al. J Gen Virol. ;103(1):10.1099/jgv.0.001720. PMC8984994, F1

The antiviral response in norovirus-infected cells. Norovirus infection induces an antiviral response that restricts virus replication. a. Human norovirus attachment is facilitated by human blood group antigens (HBGA) and a receptor that is yet to be identified. In mice the receptor is CD300lf []. b. Viral entry results in sensing of the virus and viral components by molecular sensors. The molecular sensors that are triggered during human norovirus infection have not been identified, however human norovirus virus-like particles (VLPs) have been shown to trigger TLR2 and TLR5 (70). MDA5 and RIG-I are also involved in the response against human norovirus [] and TLR7 has been shown to trigger an antiviral response that protects against murine norovirus (MNV) []. c. Virus sensing results in activation of transcription factors including NFkB [] and interferon regulatory factors IRF1(102), IRF3 and IRF7(3) which facilitate transcription of genes encoding type I, type II and type III interferon. d. Interferon is secreted and engages corresponding receptors on the cell surface, resulting in phosphorylation and activation of STAT1/2 through the JAK/STAT pathway []. e. STAT1/2 translocate to the nucleus and facilitate upregulation of hundreds of antiviral interferon stimulated genes (ISGs). f. The proteins encoded by antiviral ISGs restrict virus replication. This figure summarizes the immune components involved in the antiviral response to norovirus infection and includes findings from human norovirus infection as well as its surrogates: ¥human norovirus infection in human intestinal enteroids, *murine norovirus, # human norovirus virus like particles (VLPs), §human norovirus replicon. Created with BioRender.com (accessed on 12 October 2021).

Automatic matches of the figure's words to Homo sapiens gene names (unchecked): TLR2, TLR7, IFNG, IFNGR1, JAK2, IFNGR2, STAT1, STAT2, IFNAR1, IFNAR2, TYK2, JAK1
Automatic matches of the figure's words to Mus musculus gene names (unchecked): Tlr2, 1S, Tlr7, Ifng, Ifngr1, Jak2, Ifngr2, Stat1, Stat2, Ifnab, Ifna, Ifnar1, Ifnar2, Tyk2, Jak1
